ADP-L-glycero-beta-D-manno-heptose biosynthesis in Aliivibrio fischeri (strain ATCC 700601 / ES114) (Vibrio fischeri)

Class: Nucleotide-sugar biosynthesis

Sub-pathway: ADP-L-glycero-beta-D-manno-heptose from D-glycero-beta-D-manno-heptose 7-phosphate
Step 1 of 4: Bifunctional protein HldE, gene hldE (VF_2234), UniProt Q5E2L7, EC 2.7.1.167, 2.7.7.70
  D-glycero-beta-D-manno-heptose 7-phosphate + ATP = D-glycero-beta-D-manno-heptose 1,7-bisphosphate + ADP + H(+) [RHEA:27473]
  D-glycero-beta-D-manno-heptose 1-phosphate + ATP + H(+) = ADP-D-glycero-beta-D-manno-heptose + diphosphate [RHEA:27465]
  Function: Catalyzes the phosphorylation of D-glycero-D-manno-heptose 7-phosphate at the C-1 position to selectively form D-glycero-beta-D-manno-heptose-1,7-bisphosphate.
  Function: Catalyzes the ADP transfer from ATP to D-glycero-beta-D-manno-heptose 1-phosphate, yielding ADP-D-glycero-beta-D-manno-heptose.
  Evidence for the pathway: by sequence model
Step 3 of 4: Bifunctional protein HldE, gene hldE (VF_2234), UniProt Q5E2L7, EC 2.7.1.167, 2.7.7.70
  D-glycero-beta-D-manno-heptose 7-phosphate + ATP = D-glycero-beta-D-manno-heptose 1,7-bisphosphate + ADP + H(+) [RHEA:27473]
  D-glycero-beta-D-manno-heptose 1-phosphate + ATP + H(+) = ADP-D-glycero-beta-D-manno-heptose + diphosphate [RHEA:27465]
  Function: Catalyzes the phosphorylation of D-glycero-D-manno-heptose 7-phosphate at the C-1 position to selectively form D-glycero-beta-D-manno-heptose-1,7-bisphosphate.
  Function: Catalyzes the ADP transfer from ATP to D-glycero-beta-D-manno-heptose 1-phosphate, yielding ADP-D-glycero-beta-D-manno-heptose.
  Evidence for the pathway: by sequence model
Step 4 of 4: ADP-L-glycero-D-manno-heptose-6-epimerase, gene hldD (VF_0152), UniProt Q5E8J9, EC 5.1.3.20
  ADP-D-glycero-beta-D-manno-heptose = ADP-L-glycero-beta-D-manno-heptose [RHEA:17577]
  Cofactors: NADP(+)
  Evidence for the pathway: by sequence model
